One subsystem of Scott2024 - Genome-scale metabolic model of Clostridium luticellarii (BioModels MODEL2411260001), a genome-scale metabolic model of Clostridium luticellarii: 11 reactions and 9 genes.
The model assigns no subsystems; reactions are grouped by the KEGG pathway of their KEGG reaction, so a group may be only a fragment of its pathway.

- 5-Methyltetrahydrofolate + L-Homocysteine → H+ + L-Methionine + 5,6,7,8-Tetrahydrofolate in the cytosol. Methionine synthase (EC 2.1.1.13), encoded by CLJU_RS03270 [PRR84434.1].
- 10-Formyltetrahydrofolate + 5-Amino-1-(5-Phospho-D-ribosyl)imidazole-4-carboxamide ⇌ 5-Formamido-1-(5-phospho-D-ribosyl)imidazole-4-carboxamide + 5,6,7,8-Tetrahydrofolate in the cytosol. Phosphoribosylaminoimidazolecarboxamide formyltransferase (EC 2.1.2.3), encoded by CLJU_RS04230 [PRR84002.1] or CLJU_RS10900 [PRR85848.1].
- ATP + Formate + 5,6,7,8-Tetrahydrofolate ⇌ 10-Formyltetrahydrofolate + ADP + Phosphate in the cytosol. Formate-tetrahydrofolate ligase (EC 6.3.4.3), encoded by CLJU_RS18540 [PRR86975.1].
- H2O + 5,10-Methenyltetrahydrofolate ⇌ 10-Formyltetrahydrofolate + H+ in the cytosol. Methenyltetrahydrofolate cyclohydrolase (EC 3.5.4.9, 1.5.1.15), encoded by CLJU_RS18535 [PRR86974.1].
- 10-Formyltetrahydrofolate + N1-(5-Phospho-D-ribosyl)glycinamide ⇌ N2-Formyl-N1-(5-phospho-D-ribosyl)glycinamide + H+ + 5,6,7,8-Tetrahydrofolate in the cytosol. Phosphoribosylglycinamide formyltransferase (EC 2.1.2.2), encoded by PRR84003.1.
- S Aminomethyldihydrolipoylprotein + 5,6,7,8-Tetrahydrofolate → Dihydrolipolprotein + 5,10-Methylenetetrahydrofolate + Ammonium in the cytosol. Glycine cleavage complex (EC 2.1.2.10), encoded by CLJU_RS11895 [PRR85276.1].
- DUMP + 5,10-Methylenetetrahydrofolate → 7,8-Dihydrofolate + DTMP in the cytosol. Thymidylate synthase (EC 2.1.1.45), no gene assigned.
- 7,8-Dihydrofolate + H+ + NADPH ⇌ NADP+ + 5,6,7,8-Tetrahydrofolate in the cytosol. Dihydrofolate reductase (EC 1.5.1.3), encoded by PRR85040.1.
- L-Serine + 5,6,7,8-Tetrahydrofolate ⇌ Glycine + H2O + 5,10-Methylenetetrahydrofolate in the cytosol. Glycine hydroxymethyltransferase, reversible (EC 2.1.2.1), no gene assigned.
- 5,10-Methylenetetrahydrofolate + NADP+ ⇌ 5,10-Methenyltetrahydrofolate + NADPH in the cytosol. Methylenetetrahydrofolate dehydrogenase (NADP) (EC 1.5.1.5), encoded by PRR86973.1.
- Folate + NADPH → 7,8-Dihydrofolate + NADP+ in the cytosol. Folate reductase (EC 1.5.1.3), encoded by PRR85040.1.

Subsystem: One carbon pool by folate